# LexA regulon

Organism: Bdellovibrio bacteriovorus HD100
Source: CollecTF

Repressed targets (4):
- lexA (Bd3511), transcriptional repressor LexA: site ATTTACACTGTAAGT at NC_005363.1:3418121-3418135, DNAse footprinting, EMSA, qRT-PCR [RNA], Site directed mutagenesis, PMID 16030231
Operon Bd0386 to Bd0384
  - BD_RS01775 (Bd0386), RecA family protein: site ATTTACATAGTAATT at NC_005363.1:363920-363934, EMSA, qRT-PCR [RNA], PMID 16030231
  - BD_RS01770 (Bd0385), DNA polymerase Y subunit UmuC family protein
  - BD_RS01765 (Bd0384), DNA polymerase III subunit alpha

Regulator gene: Q6MHM9
